Pathway: L-tryptophan biosynthesis
Organism: Arthrobacter sp. (strain FB24)

Class: Amino-acid biosynthesis

Sub-pathway: L-tryptophan from chorismate
Step 2 of 5: Anthranilate phosphoribosyltransferase, gene trpD (Arth_2208), UniProt A0JX18, EC 2.4.2.18
  N-(5-phospho-beta-D-ribosyl)anthranilate + diphosphate = 5-phospho-alpha-D-ribose 1-diphosphate + anthranilate [RHEA:11768]
  Cofactors: Mg(2+)
  Evidence for the pathway: by sequence model
Step 4 of 5: Indole-3-glycerol phosphate synthase, gene trpC (Arth_1687), UniProt A0JVL1, EC 4.1.1.48
  1-(2-carboxyphenylamino)-1-deoxy-D-ribulose 5-phosphate + H(+) = (1S,2R)-1-C-(indol-3-yl)glycerol 3-phosphate + CO2 + H2O [RHEA:23476]
  Evidence for the pathway: by sequence model
